OR51E2-mediated olfactory signaling via G-alpha-olf ("olfactory", activating adenylate cyclase) following activation by propionate (Human).
Organism: Homo sapiens
Type: Gene Ontology causal activity model
Gene products: ADCY3, GNAL, OR51E2

Steps, upstream to downstream:
1. G protein-coupled olfactory receptor activity, enabled by OR51E2 [PMID 36922591]
   input: GNAL [PMID 36922591]
   occurs in: plasma membrane (part of olfactory epithelium) [PMID 29249973]
   part of: adenylate cyclase-activating G protein-coupled receptor signaling pathway (part of detection of chemical stimulus involved in sensory perception of smell) [PMID 36922591]
   small-molecule activator (+): propionate
   directly positively regulates (+) step 2 (GNAL G protein activity)
2. G protein activity, enabled by GNAL [GO_REF:0000024]
   occurs in: cytoplasmic side of plasma membrane (part of olfactory epithelium) [GO_REF:0000024]
   part of: adenylate cyclase-activating G protein-coupled receptor signaling pathway (part of sensory perception of smell) [GO_REF:0000024]
   directly positively regulates (+) step 3 (ADCY3 adenylate cyclase activity) [GO_REF:0000024]
3. adenylate cyclase activity, enabled by ADCY3 [GO_REF:0000024]
   occurs in: plasma membrane (part of olfactory epithelium) [GO_REF:0000024]
   output: 3',5'-cyclic AMP [GO_REF:0000024]
   part of: adenylate cyclase-activating G protein-coupled receptor signaling pathway (part of sensory perception of smell) [GO_REF:0000024]